Curated chemical-gene interactions, Comparative Toxicogenomics Database
Organism: Rattus norvegicus

Effects on cell and tissue processes:
- the compound inhibits the reaction [Methionine results in increased response to oxidative stress], in Endothelium, Vascular (PMID 16841179)
- the compound inhibits the reaction [Streptozocin results in increased response to oxidative stress], in Endothelium, Vascular (PMID 16841179)

Compound: L 783281 (MeSH C119066)
